T-box(Thr) regulon
Streptococcus dysgalactiae subsp. equisimilis GGS_124, RegPrecise 3

Biological process: Amino acid metabolism
Effector: Thr-tRNA
Regulator family: RF00230
Regulog: T-box(Thr) - Streptococcaceae
Regulator type: RNA regulatory element
Size: 1 genes in 1 operons
Method: comparative genomics reconstruction; positions are relative to the first gene's start codon

Regulated operons:
Operon thrS
  Element: TAATCTTGAAGACAA... at -393 (score 76.8)
  thrS (SDEG_0549): Threonyl-tRNA synthetase (EC 6.1.1.3)
